candoxatrilat
Homo sapiens, Comparative Toxicogenomics Database, MeSH C060942

Candoxatrilat results in decreased activity of protein:
- MME, MMEL1 (PMID 18084312)

Effects on cell and tissue processes:
- candoxatrilat results in increased regulation of blood pressure, in Cardiovascular System (PMID 7721409)
